One subsystem of Taffi2014 - Extension of metabolic reconstruction of Pseudomonas putida KT2440 with aerobic pathway of PCBs degradation (BioModels MODEL1407250000), a genome-scale metabolic model of Pseudomonas putida: 5 reactions and 4 genes.

1. glucosamine-1-phosphate N-acetyltransferase, EC 2.3.1.157
   Acetyl-CoA + D-Glucosamine 1-phosphate → N-Acetyl-D-glucosamine 1-phosphate + CoA + H+  (cytoplasm)
   Genes: PP_5411

2. UDP-N-acetylglucosamine diphosphorylase, EC 2.7.7.23
   N-Acetyl-D-glucosamine 1-phosphate + H+ + UTP → Diphosphate + UDP-N-acetyl-D-glucosamine  (cytoplasm)
   Genes: PP_5411

3. UDP-N-acetylglucosamine 1-carboxyvinyltransferase, EC 2.5.1.7
   Phosphoenolpyruvate + UDP-N-acetyl-D-glucosamine → Phosphate + UDP-N-acetyl-3-O-(1-carboxyvinyl)-D-glucosamine  (cytoplasm)
   Genes: PP_0964

4. UDP-N-acetylenolpyruvoylglucosamine reductase, EC 1.1.1.158
   H+ + NADPH + UDP-N-acetyl-3-O-(1-carboxyvinyl)-D-glucosamine → NADP+ + UDP-N-acetylmuramate  (cytoplasm)
   Genes: PP_1904

5. phosphoglucosamine mutase, EC 5.4.2.10
   D-Glucosamine 1-phosphate ⇌ D-Glucosamine 6-phosphate  (cytoplasm)
   Genes: PP_4716

Subsystem: Aminosugar Metabolism